D-Ribose 1-phosphate = D-Ribose 5-phosphate ( Pentose phosphate cycle )
Source: INOH, through Pathway Commons. Organism: Homo sapiens.
The pairs below are inferred automatically from reactions and complexes. Any citations are for those, not for the pair itself. Where INOH names a whole class, such as kinases, every member is listed, tested or not.

Binary relations derived from the pathway's reactions:
- Each of D-Ribose 1-phosphate, D-Ribose 5-phosphate is consumed under control of PGM1.
- D-Ribose 1-phosphate is used to produce D-Ribose 5-phosphate.
- D-Ribose 5-phosphate is used to produce D-Ribose 1-phosphate.
- PGM1 controls production of D-Ribose 1-phosphate, D-Ribose 5-phosphate.

Genes (1): PGM1
Small molecules (2): D-Ribose 1-phosphate; D-Ribose 5-phosphate